L-methionine salvage cycle II (plants)

Organisms with evidence: Arabidopsis thaliana, Dianthus caryophyllus, Campylobacter jejuni, Vibrio cholerae, Helicobacter pylori 26695, Klebsiella pneumoniae, Bacillus subtilis, Escherichia coli str. K-12 substr. MG1655, Escherichia coli ATCC 25922, Oryza sativa, Rhodospirillum rubrum, Klebsiella oxytoca, Bacillus subtilis subsp. subtilis str. 168, Homo sapiens, Solanum lycopersicum, Saccharomyces cerevisiae, Rattus norvegicus, Catharanthus roseus, Mus musculus, Paenarthrobacter nicotinovorans
Source: MetaCyc
The source copy stores no step order; order and directions below are inferred from shared metabolites.

Identifier: PWY-7270
Synonyms: L-methionine salvage cycle II (plants),5'-methylthioadenosine cycle; superpathway of L-methionine recycling (plants); MTA cycle; Yang cycle
Pathway class: L-methionine Salvage
Sub-pathways: S-methyl-5-thio-alpha-D-ribose 1-phosphate degradation I; S-methyl-5'-thioadenosine degradation I; S-adenosyl-L-methionine biosynthesis
Linked pathways: S-adenosyl-L-methionine -> spermidine biosynthesis I -> spermine biosynthesis; 1-aminocyclopropane-1-carboxylate -> ethene biosynthesis I (plants)
Expected taxonomic range: Viridiplantae
Key reactions: 1-aminocyclopropane-1-carboxylate synthase; MTR kinase; 1,2-dihydroxy-5-(methylthio)pent-1-en-3-one:oxygen oxidoreductase (formate-forming)

Reaction steps:
1. S-adenosyl-L-methionine => H+ + S-methyl-5'-thioadenosine + 1-aminocyclopropane-1-carboxylate (EC 4.4.1.14; 4.4.1.14-RXN)
   enzyme: 1-aminocyclopropane-1-carboxylate synthase [Arabidopsis thaliana], encoded by ACS2 (At1g01480), ACS4 (At2g22810)
   enzyme: 1-aminocyclopropane-1-carboxylate synthase [Dianthus caryophyllus], encoded by ACS3 (O65017), ACS2 (O65018)
2. S-methyl-5'-thioadenosine + H2O => 5-(methylsulfanyl)-α-D-ribose + adenine (EC 3.2.2.9, 3.2.2.16; METHYLTHIOADENOSINE-NUCLEOSIDASE-RXN)
   enzyme: 5'-methylthioadenosine nucleosidase [Campylobacter jejuni], encoded by pfs (Cj0117)
   enzyme: 5'-methylthioadenosine nucleosidase [Vibrio cholerae], encoded by mtnN (VC_2379)
   enzyme: 5'-methylthioadenosine nucleosidase [Helicobacter pylori], encoded by mqnB (HP_0089); inhibited by formycin A (irreversible), tris
   enzyme: MTA nucleosidase, gene not recorded (protein MTA nucleosidase subunit); inhibited by sinefungin, 3-deazaadenine, EHNA, adenine (competitive), (S)-9-(2,3-dihydroxypropyl)-adenine, adenosine 5'-carboxamide, decoyinine
   enzyme: 5'-methylthioadenosine nucleosidase [Klebsiella pneumoniae], encoded by mtnN (Q9R4A1)
   enzyme: 5'-methylthioadenosine nucleosidase [Bacillus subtilis], encoded by mtnN (BSU27270)
   enzyme: 5'-methylthioadenosine nucleosidase [Escherichia coli], encoded by mtn (b0159); inhibited by S-adenosyl-L-homocysteine, 5'-(p-nitrophenyl)thioadenosine (competitive), 5'-n-propylthioadenosine; located in cytosol
   enzyme: 5'-methylthioadenosine nucleosidase [Escherichia coli ATCC 25922], encoded by mtnN (C3TPS2)
3. ATP + 5-(methylsulfanyl)-α-D-ribose => H+ + ADP + S-methyl-5-thio-α-D-ribose 1-phosphate (EC 2.7.1.100; 5-METHYLTHIORIBOSE-KINASE-RXN)
   enzyme: MTR kinase, gene not recorded; inhibited by S-adenosyl-L-homocysteine, 4-(methylsulfanyl)-2-oxobutanoate, p-hydroxymercuribenzoate (irreversible), ADP, adenine
   enzyme: 5'-methylthioribose kinase [Klebsiella pneumoniae], encoded by mtnK (Q9F0P1)
   enzyme: MTR kinase [Oryza sativa], encoded by MTK1 (Os04g0669800)
   enzyme: MTR kinase [Escherichia coli ATCC 25922], encoded by mtnK (A0A066SUF2)
4. S-methyl-5-thio-α-D-ribose 1-phosphate <=> 5-(methylsulfanyl)-ribulose 1-phosphate (EC 5.3.1.23; 5.3.1.23-RXN)
   enzyme: methylthioribose-1-phosphate isomerase [Rhodospirillum rubrum], encoded by mtnA (Rru_A0360)
   enzyme: 5-methylthioribose-1-phosphate isomerase [Klebsiella pneumoniae], encoded by mtnA (KPK_3949)
   enzyme: 5-methylthioribose-1-phosphate isomerase, gene not recorded
   enzyme: 5-methylthioribose-1-phosphate isomerase [Arabidopsis thaliana], encoded by MTI1
   enzyme: 5-methylthioribose-1-phosphate isomerase [Escherichia coli ATCC 25922], encoded by mtnA (J7QBE0)
5. 5-(methylsulfanyl)-ribulose 1-phosphate => 5-(methylsulfanyl)-2,3-dioxopentyl 1-phosphate + H2O (EC 4.2.1.109; R145-RXN)
   enzyme: 5-methylthioribulose-1-phosphate dehydratase, gene not recorded (protein dehydratase-enolase-phosphatase)
   enzyme: methylthioribulose-1-phosphate dehydratase [Bacillus subtilis], encoded by mtnB (BSU13610)
   enzyme: 5-methylthioribulose-1-phosphate dehydratase [Arabidopsis thaliana], encoded by DEP1
6. 5-(methylsulfanyl)-2,3-dioxopentyl 1-phosphate => H+ + 2-hydroxy-5-(methylsulfanyl)-3-oxopent-1-enyl 1-phosphate (EC 5.3.2.5; R82-RXN)
   enzyme: 2,3-diketo-5-methylthiopentyl-1-phosphate enolase [Bacillus subtilis], encoded by mtnW (BSU13590)
   enzyme: 2,3-diketo-5-methylthio-1-phosphopentane enolase [Klebsiella oxytoca], encoded by mtnC (Q48389); cofactors: Mg2+
   enzyme: 2,3-diketo-5-methylthio-1-phosphopentane enolase, gene not recorded (protein dehydratase-enolase-phosphatase)
   enzyme: 2,3-diketo-5-methylthio-1-phosphopentane enolase [Arabidopsis thaliana], encoded by DEP1
7. 2-hydroxy-5-(methylsulfanyl)-3-oxopent-1-enyl 1-phosphate + H2O => 1,2-dihydroxy-5-(methylsulfanyl)pent-1-en-3-one + phosphate (EC 3.1.3.87; R83-RXN)
   enzyme: 2-hydroxy-3-keto-5-methylthio-phosphopentene phosphatase, gene not recorded (protein dehydratase-enolase-phosphatase)
   enzyme: 2-hydroxy-3-keto-5-methylthiopentenyl-1- phosphate phosphatase [Bacillus subtilis], encoded by mtnX (BSU13600)
   enzyme: 2-hydroxy-3-keto-5-methylthio-phosphopentene phosphatase [Klebsiella oxytoca], encoded by mtnC (Q48389); cofactors: Mg2+
   enzyme: 2-hydroxy-3-keto-5-methylthio-phosphopentene phosphatase [Arabidopsis thaliana], encoded by DEP1
8. 1,2-dihydroxy-5-(methylsulfanyl)pent-1-en-3-one + oxygen => H+ + 4-(methylsulfanyl)-2-oxobutanoate + formate (EC 1.13.11.54; R147-RXN)
   enzyme: 1,2-dihydroxy-5-(methylthio)pent-1-en-3-one:oxygen oxidoreductase (formate-forming) [Oryza sativa], encoded by ARD1 (Os10g0419400)
   enzyme: acireductone dioxygenase [iron(II)-requiring] [Klebsiella oxytoca], encoded by mtnD (Q9ZFE7); cofactors: Fe2+
9. L-glutamine + 4-(methylsulfanyl)-2-oxobutanoate <=> 2-oxoglutaramate + L-methionine (EC 2.6.1.117; RXN-15650)
   enzyme: 2-oxo-4-methylthiobutanoate-glutamine aminotransferase, gene not recorded (protein 2-oxo-4-methylthiobutanoate-glutamine aminotransferase monomer)
   enzyme: 2-oxo-4-methylthiobutanoate-glutamine aminotransferase [Bacillus subtilis], encoded by mtnE (BSU13580)
   enzyme: 2-oxo-4-methylthiobutanoate aminotransferase [Homo sapiens], encoded by CCBL1 (Q16773); cofactors: pyridoxal 5'-phosphate
   enzyme: 2-oxo-4-methylthiobutanoate aminotransferase [Solanum lycopersicum], encoded by 101251438 (A0A3Q7IS73)
10. ATP + L-methionine + H2O => S-adenosyl-L-methionine + phosphate + diphosphate (EC 2.5.1.6; S-ADENMETSYN-RXN)
   enzyme: methionine adenosyltransferase, gene not recorded; cofactors: Co2+, Mn2+, Mg2+; activated by ammonium, K+; inhibited by GTP, cycloleucine, diphosphate, phosphate, S-adenosyl-L-methionine, ADP, L-ethionine, CTP, triphosphate
   enzyme: methionine adenosyltransferase [Saccharomyces cerevisiae], encoded by sam2 (YDR502C)
   enzyme: methionine adenosyltransferase [Saccharomyces cerevisiae], encoded by sam1 (YLR180W); cofactors: Mg2+, K+; activated by S-adenosyl-L-methionine; inhibited by GTP (competitive), cycloleucine (competitive), diphosphate (competitive), triphosphate (competitive), S-adenosyl-L-methionine, (2S)-2-aminohex-4-ynoate (competitive), trifluoromethionine (competitive), (2S,4Z)-2-aminohex-4-enoate (competitive)
   enzyme: S-adenosylmethionine synthase [Homo sapiens], encoded by MAT2B (MSTP045) + MAT2A (P31153)
   enzyme: methionine adenosyltransferase [Helicobacter pylori], encoded by metK (HP_0197); cofactors: Mg2+
   enzyme: methionine adenosyltransferase [Rattus norvegicus], encoded by Mat1a (P13444); inhibited by diphosphate, S-adenosyl-L-methionine
   enzyme: S-adenosylmethionine synthetase [Homo sapiens], encoded by MAT1A (Q00266)
   enzyme: methionine adenosyltransferase [Arabidopsis thaliana], encoded by SAM1 (At1g02500)
   enzyme: methionine adenosyltransferase [Oryza sativa], encoded by SAMS2 (Os01g0323600)
   enzyme: methionine adenosyltransferase [Escherichia coli], encoded by metK (b2942); cofactors: K+, Mg2+; inhibited by diimidotriphosphate (competitive), adenylyl-imidodiphosphate (competitive), UO2+, phosphate (noncompetitive), diphosphate (noncompetitive), triphosphate (competitive), L-norleucine, S-adenosyl-L-methionine (competitive), 3-(sulfanylcarbamoyl)-L-alanine (competitive); located in cytosol
   enzyme: S-adenosylmethionine synthetase [Bacillus subtilis], encoded by metK (BSU30550); cofactors: Mg2+; activated by K+ (allosteric)
   enzyme: methionine adenosyltransferase [Catharanthus roseus], encoded by SAMS1; located in cytoplasm
11. 2-oxoglutaramate + H2O => 2-oxoglutarate + ammonium (EC 3.5.1.3, 3.5.1.111; RXN-13072)
   enzyme: 2-oxoglutaramate amidase [Bacillus subtilis], encoded by mtnU (BSU13570)
   enzyme: 2-oxoglutaramate amidase [Solanum lycopersicum], encoded by Solyc08g062190.2 (K4CL08)
   enzyme: 2-oxoglutaramate ω-amidase [Mus musculus], encoded by Nit2 (Q9JHW2); activated by succinamate
   enzyme: 2-ketoglutaramate amidase [Arthrobacter nicotinovorans], encoded by ORF77 (Q93NG1)
   enzyme: 2-oxoglutaramate amidase [Escherichia coli], encoded by yafV (b0219); located in cytosol
   follows step 9

Genes (36): ACS2, ACS4, ACS3, pfs, mtnN, mqnB, mtn, mtnK, MTK1, mtnA, MTI1, mtnB, DEP1, mtnW, mtnC, mtnX, ARD1, mtnD, mtnE, CCBL1, 101251438, sam2, sam1, MAT2B, MAT2A, metK, Mat1a, MAT1A, SAM1, SAMS2, SAMS1, mtnU, Solyc08g062190.2, Nit2, ORF77, yafV
